Pyridoxine 5'-phosphate biosynthesis in Chlorobium luteolum (strain DSM 273 / BCRC 81028 / 2530) (Pelodictyon luteolum)

Class: Cofactor biosynthesis

Sub-pathway: pyridoxine 5'-phosphate from D-erythrose 4-phosphate
Step 5 of 5: Pyridoxine 5'-phosphate synthase, gene pdxJ (Plut_0446), UniProt Q3B5P7, EC 2.6.99.2
  3-amino-2-oxopropyl phosphate + 1-deoxy-D-xylulose 5-phosphate = pyridoxine 5'-phosphate + phosphate + 2 H2O + H(+) [RHEA:15265]
  Location: Cytoplasm
  Evidence for the pathway: by sequence model
